Organism: Homo sapiens

Ligands in cell-cell communication lists:
1. 3-Hydroxybutyric acid: listed by MEBOCOST, MetaLinksDB; metabolite 31685604; 35649469; metabolite activation
2. Butyric acid: listed by MEBOCOST, MetaLinksDB; metabolite receptor; metabolite activation
3. AGT (Angiotensinogen): listed by NicheNet v1; predicted
4. APLN (Apelin): listed by NicheNet v1; predicted
5. BDH1 (D-beta-hydroxybutyrate dehydrogenase, mitochondrial): listed by Pavlicev 2017
6. C5 (Complement C5): listed by NicheNet v1; predicted
7. CCL19 (C-C motif chemokine 19): listed by NicheNet v1; predicted
8. CCL20 (C-C motif chemokine 20): listed by NicheNet v1; predicted
9. CCL21 (C-C motif chemokine 21): listed by NicheNet v1; predicted
10. CCL25 (C-C motif chemokine 25): listed by NicheNet v1; predicted
11. CCL27 (C-C motif chemokine 27): listed by NicheNet v1; predicted
12. CCL28 (C-C motif chemokine 28): listed by NicheNet v1; predicted
13. CCL5 (C-C motif chemokine 5): listed by NicheNet v1; predicted
14. CORT (Cortistatin): listed by NicheNet v1; predicted
15. CXCL10 (C-X-C motif chemokine 10): listed by NicheNet v1; predicted
16. CXCL11 (C-X-C motif chemokine 11): listed by NicheNet v1; predicted
17. CXCL12 (Stromal cell-derived factor 1): listed by NicheNet v1; predicted
18. CXCL13 (C-X-C motif chemokine 13): listed by NicheNet v1; predicted
19. CXCL16 (C-X-C motif chemokine 16): listed by NicheNet v1; predicted
20. CXCL2 (C-X-C motif chemokine 2): listed by NicheNet v1; predicted
21. CXCL3 (C-X-C motif chemokine 3): listed by NicheNet v1; predicted
22. CXCL5 (C-X-C motif chemokine 5): listed by NicheNet v1; predicted
23. CXCL6 (C-X-C motif chemokine 6): listed by NicheNet v1; predicted
24. CXCL9 (C-X-C motif chemokine 9): listed by NicheNet v1; predicted
25. Cyclic AMP: listed by MetaLinksDB; metabolite inhibition; score 725
26. GAL (Galanin peptides): listed by NicheNet v1; predicted
27. INSL5 (Insulin-like peptide INSL5): listed by NicheNet v1; predicted
28. NPY (Pro-neuropeptide Y): listed by NicheNet v1; predicted
29. Nicotinic acid: listed by MetaLinksDB; metabolite activation
30. PDYN (Proenkephalin-B): listed by NicheNet v1; predicted
31. PENK (Proenkephalin-A): listed by NicheNet v1; predicted
32. PF4 (Platelet factor 4): listed by NicheNet v1; predicted
33. PMCH (Pro-MCH): listed by NicheNet v1; predicted
34. PNOC (Prepronociceptin): listed by NicheNet v1; predicted
35. POMC (Pro-opiomelanocortin): listed by NicheNet v1; predicted
36. PPBP (Platelet basic protein): listed by NicheNet v1; predicted
37. PPY (Pancreatic polypeptide prohormone): listed by NicheNet v1; predicted
38. PYY (Peptide YY): listed by NicheNet v1; predicted
39. RLN3 (Relaxin-3): listed by NicheNet v1; predicted
40. SAA1 (Serum amyloid A-1 protein): listed by NicheNet v1; predicted
41. SST (Somatostatin): listed by NicheNet v1; predicted

Receptor: HCAR2
Protein name: Hydroxycarboxylic acid receptor 2